Pathway: monoterpene degradation
Organism: Rhodococcus erythropolis (Arthrobacter picolinophilus)

Class: Terpene metabolism

Member: Monocyclic monoterpene ketone monooxygenase, UniProt P82679, EC 1.14.13.105
  1-hydroxylimonen-2-one + NADPH + O2 => 3-isopropenyl-6-oxoheptanoate + NADP(+) + H2O [RHEA:55004] PMID:10769172
  (1R,4S)-1-hydroxylimonen-2-one + NADPH + O2 + H(+) => (4S,7S)-7-hydroxy-4-isopropenyl-7-methyloxepan-2-one + NADP(+) + H2O [RHEA:53412] PMID:10769172
  (1S,4R)-1-hydroxylimonen-2-one + NADPH + O2 + H(+) => (4R,7R)-7-hydroxy-4-isopropenyl-7-methyloxepan-2-one + NADP(+) + H2O [RHEA:53408] PMID:10769172
  (1R,4R)-dihydrocarvone + NADPH + O2 + H(+) => (4R,7R)-4-isopropenyl-7-methyloxepan-2-one + NADP(+) + H2O [RHEA:52824] PMID:10769172
  (1S,4R)-menthone + NADPH + O2 + H(+) => (4S,7R)-7-isopropyl-4-methyloxepan-2-one + NADP(+) + H2O [RHEA:54872] PMID:10769172
  (1R,4S)-menthone + NADPH + O2 + H(+) => (4R,7S)-7-isopropyl-4-methyloxepan-2-one + NADP(+) + H2O [RHEA:32431] PMID:10769172
  (1S,4R)-isodihydrocarvone + NADPH + O2 + H(+) => (3S,6R)-6-isopropenyl-3-methyloxepan-2-one + NADP(+) + H2O [RHEA:52828] PMID:10769172
  Cofactors: FAD
  Evidence for the pathway: curator inference (PMID:10769172)
